Pathway: pyridoxal 5'-phosphate biosynthesis
Organism: Staphylococcus aureus (strain USA300 / TCH1516)

Class: Cofactor biosynthesis

Member: Pyridoxal 5'-phosphate synthase subunit PdxS, gene pdxS (USA300HOU_0511), UniProt A8YZL5, EC 4.3.3.6
  aldehydo-D-ribose 5-phosphate + D-glyceraldehyde 3-phosphate + L-glutamine = pyridoxal 5'-phosphate + L-glutamate + phosphate + 3 H2O + H(+) [RHEA:31507]
  Function: Catalyzes the formation of pyridoxal 5'-phosphate from ribose 5-phosphate (RBP), glyceraldehyde 3-phosphate (G3P) and ammonia. The ammonia is provided by the PdxT subunit. Can also use ribulose 5-phosphate and dihydroxyacetone phosphate as substrates, resulting from enzyme-catalyzed isomerization of RBP and G3P, respectively.
  Evidence for the pathway: by sequence model
Member: Pyridoxal 5'-phosphate synthase subunit PdxT, gene pdxT (USA300HOU_0512), UniProt A8YZL6, EC 4.3.3.6, 3.5.1.2
  aldehydo-D-ribose 5-phosphate + D-glyceraldehyde 3-phosphate + L-glutamine = pyridoxal 5'-phosphate + L-glutamate + phosphate + 3 H2O + H(+) [RHEA:31507]
  L-glutamine + H2O = L-glutamate + NH4(+) [RHEA:15889]
  Function: Catalyzes the hydrolysis of glutamine to glutamate and ammonia as part of the biosynthesis of pyridoxal 5'-phosphate. The resulting ammonia molecule is channeled to the active site of PdxS.
  Evidence for the pathway: by sequence model
